Reaction: succinyl-CoA + Enzyme N6-(dihydrolipoyl)lysine = CoA + [Dihydrolipoyllysine-residue succinyltransferase] S-succinyldihydrolipoyllysine
Not balanced or not checked.
Compounds:
- succinyl-CoA (MNXM1104774; chebi:57292), C25H35N7O19P3S, charge -5, SMILES CC(C)(COP(=O)([O-])OP(=O)([O-])OC[C@H]1O[C@@H](N2C=NC3=C2N=CN=C3N)[C@H](O)[C@@H]1OP(=O)([O-])[O-])[C@@H](O)C(=O)NCCC(=O)NCCSC(=O)CCC(=O)[O-]
- Enzyme N6-(dihydrolipoyl)lysine (MNXM731220; seedM:cpd19172), C8H16NOS2*, charge 0, SMILES [*]NC(=O)CCCCC(S)CCS
- CoA (MNXM727276; chebi:57287), C21H32N7O16P3S, charge -4, SMILES CC(C)(COP(=O)([O-])OP(=O)([O-])OC[C@H]1O[C@@H](N2C=NC3=C2N=CN=C3N)[C@H](O)[C@@H]1OP(=O)([O-])[O-])[C@@H](O)C(=O)NCCC(=O)NCCS
- [Dihydrolipoyllysine-residue succinyltransferase] S-succinyldihydrolipoyllysine (MNXM738207; chebi:80403), C12H20NO4S2*, charge 0, SMILES [*]NC(=O)CCCCC(S)CCSC(=O)CCC(=O)O

The same reaction in each source database:
- ModelSEED: Succinyl-CoA + Enzyme N6-(dihydrolipoyl)lysine = CoA + [Dihydrolipoyllysine-residue succinyltransferase] S-succinyldihydrolipoyllysine

Names: 2-oxoacid dehydrogenase family protein; R_R02570N_m; dihydrolipoyllysine-residue succinyltransferase
EC numbers: 2.3.1.61 (dihydrolipoyllysine-residue succinyltransferase)
Source identifiers: ModelSEED rxn31235
MetaNetX MNXR179706
